toyocamycin biosynthesis

Source: MetaCyc pathway diagram

Identifier: PWY-6720

Processes:
1. PRPP + preQ0 => 5-phospho-α-D-ribose-1-preQ0 + diphosphate
   catalysed by: ToyH
2. NADPH + 2 H+ + 5-phospho-α-D-ribose-1-preQ0 => [(1R,2R,3S,4S)-4-{5-cyano-4-oxo-3H-pyrrolo[2,3-d]pyrimidin-7-yl}-2,3-dihydroxycyclopentyl]methyl phosphate + NADP+ + ammonium
   catalysed by: ToyE
3. GTP + [(1R,2R,3S,4S)-4-{5-cyano-4-oxo-3H-pyrrolo[2,3-d]pyrimidin-7-yl}-2,3-dihydroxycyclopentyl]methyl phosphate + asp => GDP + succinylo-toyocamycin phosphate + 2 H+ + phosphate
   catalysed by: ToyG
4. succinylo-toyocamycin phosphate => toyocamycin phosphate + fumarate
   catalysed by: ToyF
5. H2O + toyocamycin phosphate => toyocamycin + phosphate
   catalysed by: ToyI
